Pathway figure: Mouse gene expression affected by biofilm status
Paper: Human Colon Mucosal Biofilms and Murine Host Communicate via Altered mRNA and microRNA Expression during Cancer. Sarah Tomkovich, et al. mSystems. 2020 Jan-Feb;5(1):e00451-19. PMC6967385, F2
Text mining of the figure suggests these Homo sapiens genes: PLTP, FABP3, LPL, CPT2, ILK, UBC, AQP7
Text mining of the figure suggests these Mus musculus genes: Pltp, Fabp3, Lpl, Cpt2, ap, Ilk, Ubc, Aqp7

Caption: Mouse gene expression affected by biofilm status. (A) PCA of mouse transcriptomes from BF+T and BF-bx mice (N = 5 per group). (B) PPAR signaling pathway depicting genes significantly increased in BF+T associated mice in red. See Table S2 at https://figshare.com/s/4b593b780f756a4acf69 for a list of all significant DE genes in BF+T versus BF-bx associated mice. Boxes without color denote no significant change.
